# dolichyl-phosphate D-xylosyltransferase
EC 2.4.2.32
Class: Transferases > Glycosyltransferases > Pentosyltransferases
Systematic name: UDP-D-xylose:dolichyl-phosphate D-xylosyltransferase

[Reaction]
* UDP-D-xylose + dolichyl phosphate = UDP + dolichyl D-xylosyl phosphate

[Reactions in KEGG]
* UDP-D-xylose + Dolichyl phosphate <=> UDP + Dolichyl D-xylosyl phosphate (R01472)

[Substrates]
* UDP-D-xylose; dolichyl phosphate

[Products]
* UDP; dolichyl D-xylosyl phosphate

[History]
* EC 2.4.2.32 created 1984, modified 2003

[References]
* Waechter CJ et al. Evidence for xylosyl lipids as intermediates in xylosyl transfers in hen oviduct membranes. Biochem Biophys Res Commun 56:343-50 (1974) PMID:4823870
